References for The Na+-translocating NADH:Quinone Dehydrogenase (Na-NDH or NQR) Family (TC 3.D.5)
============================================================

Barquera, B., W. Zhou, J.E. Morgan, and R.B. Gennis. (2002). Riboflavin is a component of the Na+-pumping NADH-quinone oxidoreductase from Vibrio cholerae. Proc. Natl. Acad. Sci. USA 99: 10322-10324.
Bogachev, A.V., D.A. Bloch, Y.V. Bertsova, and M.I. Verkhovsky. (2009). Redox properties of the prosthetic groups of Na+-translocating NADH:quinone oxidoreductase. 2. Study of the enzyme by optical spectroscopy. Biochemistry 48: 6299-6304.
Casutt, M.S., R. Nedielkov, S. Wendelspiess, S. Vossler, U. Gerken, M. Murai, H. Miyoshi, H.M. Möller, and J. Steuber. (2011). Localization of ubiquinone-8 in the Na+-pumping NADH:quinone oxidoreductase from Vibrio cholerae. J. Biol. Chem. 286: 40075-40082.
Dimroth, P. (1997). Primary sodium ion translocating enzymes. Biochim. Biophys. Acta 1318: 11-51.
Duffy, E.B. and B. Barquera. (2006). Membrane topology mapping of the Na+-pumping NADH: quinone oxidoreductase from Vibrio cholerae by PhoA-green fluorescent protein fusion analysis. J. Bacteriol. 188: 8343-8351.
Häse, C.C. and B. Barquera. (2001). Role of sodium bioenergetics in Vibrio cholerae. Biochim. Biophys. Acta 1505: 169-178.
Hau, J.L., S. Kaltwasser, V. Muras, M.S. Casutt, G. Vohl, B. Claußen, W. Steffen, A. Leitner, E. Bill, G.E. Cutsail, 3rd, S. DeBeer, J. Vonck, J. Steuber, and G. Fritz. (2023). Conformational coupling of redox-driven Na-translocation in Vibrio cholerae NADH:quinone oxidoreductase. Nat Struct Mol Biol 30: 1686-1694.
Hayashi, M., K. Hirai, and T. Unemoto. (1995). Sequencing and the alignment of structural genes in the nqr operon encoding the Na+-translocating NADH-quinone reductase from Vibrio alginolyticus. FEBS Letts. 363: 75-77.
Juárez, O. and B. Barquera. (2012). Insights into the mechanism of electron transfer and sodium translocation of the Na+-pumping NADH:quinone oxidoreductase. Biochim. Biophys. Acta. 1817: 1823-1832.
Juárez, O., J.E. Morgan, and B. Barquera. (2009). The Electron Transfer Pathway of the Na+-pumping NADH:Quinone Oxidoreductase from Vibrio cholerae. J. Biol. Chem. 284: 8963-8972.
Juárez, O., J.E. Morgan, M.J. Nilges, and B. Barquera. (2010). Energy transducing redox steps of the Na+-pumping NADH:quinone oxidoreductase from Vibrio cholerae. Proc. Natl. Acad. Sci. USA 107: 12505-12510.
Kostyrko, V.A., Y.V. Bertsova, M.V. Serebryakova, A.A. Baykov, and A.V. Bogachev. (2016). NqrM (DUF539) Protein Is Required for Maturation of Bacterial Na+-Translocating NADH:Quinone Oxidoreductase. J. Bacteriol. 198: 655-663.
Shea, M.E., K.G. Mezic, O. Juárez, and B. Barquera. (2015). A mutation in Na+-NQR uncouples electron flow from Na+ translocation in the presence of K+. Biochemistry 54: 490-496.
Steuber, J., G. Vohl, M.S. Casutt, T. Vorburger, K. Diederichs, and G. Fritz. (2014). Structure of the V. cholerae Na+-pumping NADH:quinone oxidoreductase. Nature 516: 62-67.
Tao, M., M.S. Casutt, G. Fritz, and J. Steuber. (2008). Oxidant-induced formation of a neutral flavosemiquinone in the Na+-translocating NADH:Quinone oxidoreductase (Na+-NQR) from Vibrio cholerae. Biochim. Biophys. Acta. 1777: 696-702.
Toulouse, C., B. Claussen, V. Muras, G. Fritz, and J. Steuber. (2016). Strong pH dependence of coupling efficiency of the Na+ - translocating NADH:quinone oxidoreductase (Na+ -NQR) of Vibrio cholerae. Biol Chem. [Epub: Ahead of Print]
Tuz, K., C. Li, X. Fang, D.A. Raba, P. Liang, D.D. Minh, and O. Juárez. (2017). Identification of the Catalytic Ubiquinone-binding Site of Vibrio cholerae Sodium-dependent NADH Dehydrogenase: A NOVEL UBIQUINONE-BINDING MOTIF. J. Biol. Chem. 292: 3039-3048.
Verkhovsky MI. and Bogachev AV. (2010). Sodium-translocating NADH:quinone oxidoreductase as a redox-driven ion pump. Biochim Biophys Acta. 1797(6-7):738-46.
Yagi, T., T. Yano, S. Di Bernardo, and A. Matsuno-Yagi. (1998). Procaryotic complex I (NDH-1), an overview. Biochim. Biophys. Acta 1364: 125-133.